Complex: CCNB1-CCNF complex
Species: Homo sapiens
Database: CORUM
Description: A novel interaction between cyclin B1 and cyclin F was identified. Data suggest that the NLS (nuclear localization signal) regions of cyclin F regulate cyclin B1 localization to the nucleus.
Functions: cell cycle
Cell line: HeLa cells; transfected 293T cells
Purification: coimmunoprecipitation; fluorescence technology
Reference: PMID 10716937

Subunits (2):
- CCNB1 (cyclin B1): G2/mitotic-specific cyclin-B1
- CCNF (cyclin F): Cyclin-F
